Kctd7: innate immunity interactions
Curated in InnateDB. Organism: Mus musculus.

Tal1 interacts with Kctd7 (physical association; Kctd7 dna). chromatin immunoprecipitation assay, hematopoietic progenitor cell, hematopoietic cell line, PMID 19346495